Organism: Saccharolobus islandicus (strain M.16.27) (Sulfolobus islandicus)

Sub-pathway: L-histidine from 5-phospho-alpha-D-ribose 1-diphosphate
Step 2 of 9: Phosphoribosyl-ATP pyrophosphatase, gene hisE (M1627_1649), UniProt C3N6A4, EC 3.6.1.31
  1-(5-phospho-beta-D-ribosyl)-ATP + H2O = 1-(5-phospho-beta-D-ribosyl)-5'-AMP + diphosphate + H(+) [RHEA:22828]
  Location: Cytoplasm
  Evidence for the pathway: by sequence model
Step 6 of 9: Imidazoleglycerol-phosphate dehydratase, gene hisB (M1627_1652), UniProt C3N6A7, EC 4.2.1.19
  D-erythro-1-(imidazol-4-yl)glycerol 3-phosphate = 3-(imidazol-4-yl)-2-oxopropyl phosphate + H2O [RHEA:11040]
  Location: Cytoplasm
  Evidence for the pathway: by sequence model

Pathway: L-histidine biosynthesis (amino-acid biosynthesis) in Saccharolobus islandicus (strain M.16.27) (Sulfolobus islandicus).
